Steroid degradation in Rhodococcus opacus (Nocardia opaca)

Class: Lipid metabolism

Member: 3-oxosteroid 1-dehydrogenase, UniProt Q04616, EC 1.3.99.4
  a 3-oxosteroid + A = a 3-oxo-Delta(1)-steroid + AH2 [RHEA:13329] PMID:7916596
  Cofactors: FAD
  Location: Cell membrane; Peripheral membrane protein
  Evidence for the pathway: curator inference (PMID:7916596)
